MNXR166392: O-phospho-L-seryl-tRNA(Sec):L-selenocysteinyl-tRNA synthase

Reaction: O-phospho-L-seryl-tRNA(Sec) (MNXM1091347) + selenophosphate (MNXM1339) + H2O (WATER) = L-Selenocysteinyl-tRNA(Sec) (MNXM1104770) + 2 phosphate (MNXM9)
Not balanced or not checked.
Compounds:
- O-phospho-L-seryl-tRNA(Sec) (MNXM1091347; rheaG:9947)
- selenophosphate (MNXM1339; chebi:16144), O3PSe, charge -3, SMILES [O-]P([O-])([O-])=[Se]
- H2O (WATER; mnx:WATER), H2O, charge 0, SMILES [H]O[H]
- L-Selenocysteinyl-tRNA(Sec) (MNXM1104770; biggM:sectrna), C18H30NO17P2Se*3, charge 0, SMILES [*][C@@H]1O[C@H](COP(=O)(O)O[C@H]2[C@@H](O)[C@H]([*])O[C@@H]2COP(=O)(O)O[C@H]2[C@@H](O)[C@H]([*])O[C@@H]2CO)[C@@H](OC(=O)[C@@H](N)C[SeH])[C@H]1O
- phosphate (MNXM9; chebi:43474), HO4P, charge -2, SMILES [H]OP(=O)([O-])[O-]
EC numbers: 2.9.1.2 (O-phospho-L-seryl-tRNA(Sec):L-selenocysteinyl-tRNA synthase)

The same reaction in each source database:
- Rhea 25041: O-phospho-L-seryl-tRNA(Sec) + selenophosphate + H2O = L-selenocysteinyl-tRNA(Sec) + 2 phosphate
